bursicon
Drosophila melanogaster, Comparative Toxicogenomics Database, MeSH C002295

Bursicon binds to protein:
- snoRNA:M (PMID 23745366)
